Organism: Desulfovibrio desulfuricans G20
Source: RegPrecise 3
Regulator type: Transcription factor
Regulation mode: activator
Size: 1 genes in 1 operons
Method: comparative genomics reconstruction; positions are relative to the first gene's start codon

Regulated operons:
- lpxC. Sites: TGTAAAAAAACCACA at -136 (score 4.3); GGTGTAAAAAACACA at -120 (score 4); TGTAAAAAACACACA at -118 (score 4.2). Genes: lpxC (Dde_2986): UDP-3-0-acyl N-acetylglucosamine deacetylase.

Regulon: DVU2934 regulon
Regulator family: Fis
Regulator locus tag: Dde_3003
Regulog: DVU2934 - Desulfovibrionales
